Defective SLC24A4 causes hypomineralized amelogenesis imperfecta (AI)

Organism: Homo sapiens
Source: Reactome R-HSA-5619055

Part of: SLC transporter disorders

The five members of the NCKX (SLC24) family are all able to exchange one Ca2+ and one K+ for four Na+. SLC24A4 encodes an exchanger protein NCKX4 which may play a role in calcium transport during amelogenesis (the process of formation of tooth enamel). SLC24A4 is upregulated in ameloblasts during the maturation stage of amelogenesis (Hu et al. 2012). Defects in SLC24A4 can cause hypomineralised amelogenesis imperfecta (AI), an autosomal recessive disorder in which tooth enamel formation fails. Screening of AI families identified mutations which severely diminish or abolish transport function of SLC24A4 (Parry et al. 2013, Wang et al. 2014).
Genetic variants in SLC24A4 define the skin/hair/eye pigmentation variation locus 6 (SHEP6; MIM:210750). In a genomewide association scan of thousands of Icelanders and Dutch, Sulem et al. found a strong association between the T allele of a SNP in the SLC24A4 gene and blond versus brown hair and blue versus green eyes (Sulem et al. 2007).
Evidence (PubMed): 24621671, 23375655, 17952075, 22677781

Steps:

Step 1: Defective SLC24A4 does not exchange extracellular 4Na+ for cytosolic Ca2+, K+
The five members of the NCKX (SLC24) family are all able to exchange one Ca2+ and one K+ for four Na+. SLC24A4 encodes an exchanger protein NCKX4 which may play a role in calcium transport during amelogenesis (the process of formation of tooth enamel). SLC24A4 is upregulated in ameloblasts during the maturation stage of amelogenesis. Defects in SLC24A4 can cause hypomineralised amelogenesis imperfecta (AI), an autosomal recessive disorder in which tooth enamel formation fails. Screening of AI families identified mutations which severely diminish or abolish transport function of SLC24A4. These mutations are R339*, S499C and A146V (Parry et al. 2013, Wang et al. 2014).
Failed reaction: it does not take place, and no products form. Normal inputs: Ca2+ [cytosol] + 4 Na+ [extracellular region] + K+ [cytosol]
Defective catalyst: SLC24A4 mutants [plasma membrane], lacking its normal calcium, potassium:sodium antiporter activity
Where:
  SLC24A4 mutants = any of SLC24A4 A146V, SLC24A4 R339*, SLC24A4 S499C
Evidence (PubMed): 24621671, 23375655

Genes (1): SLC24A4